EC 2.4.1.7: sucrose phosphorylase

Other names: disaccharide glucosyltransferase; sucrose glucosyltransferase
Class: Transferases (EC 2.-.-.-) > Glycosyltransferases (EC 2.4.-.-) > Hexosyltransferases (EC 2.4.1.-)
Reaction catalysed:
- sucrose + phosphate = D-fructose + alpha-D-glucose 1-phosphate
Rhea reactions: sucrose + phosphate = D-fructose + alpha-D-glucose 1-phosphate (RHEA:24048)
Comments:
- In the forward reaction, arsenate may replace phosphate.
- In the reverse reaction, various ketoses and L-arabinose may replace D-fructose.

Swiss-Prot proteins (4 in 4 organisms):
- Bifidobacterium adolescentis (strain ATCC 15703 / DSM 20083 / NCTC 11814 / E194a): sucP (A0ZZH6)
- Gillisella vitis (Agrobacterium vitis): P33910
- Leuconostoc mesenteroides: Q59495
- Streptococcus mutans serotype c (strain ATCC 700610 / UA159): gtfA (P10249)
